# CSH1 (chorionic somatomammotropin hormone 1)

Organism: Homo sapiens
Source: OmniPath curated transcription factor targets

Targets, with the resources that list them (2):
- POU1F1 (POU class 1 homeobox 1): KEGG
- SLC20A1 (solute carrier family 20 member 1): KEGG
